There is a strong association between human papilloma virus (HPV) infection and the development of cancer formation because of viral immune evasion
Mechanisms of virus immune evasion lead to development from chronic inflammation to cancer formation associated with human papillomavirus infection. Masachika Senba, et al. Oncol Rev. 2012 Oct 2;6(2):e17. PMC4419623, Figure 3

There is a strong association between human papilloma virus (HPV) infection and the development of cancer formation because of viral immune evasion. The primary mechanism of viral immune evasion for HPV is avoidance of antigen presentation. HPV-16, and -18, E6 and E7 interfere with the interferon pathway; therefore, the amount of major histocompatibility complex (MHC) class I molecules is reduced on the cell surface. CD8+ cytotoxic T lymphocytes (CTLs) play an important role in the elimination of viral-infected cells. However, MHC class I is not expressed on the cell surface of antigen-presenting cells (APCs), resulting in inactivation of CD8+ CTLs. Continuous viral immune evasion leads to viral persistence and cancer formation in the long term. ER, endoplasmic reticulum.
